Complex: SUMO activating enzyme complex
Organism: Saccharomyces cerevisiae S288C
Complex Portal accession: CPX-3238
Also called: Aos1-Uba2 E1complex; SUMO E1 activator enzyme complex; SAE complex
Assembly: Heterodimer

SUMO activating complex provides an E1-like activity that catalyzes the first step in conjugation of Smt3 (SUMO) to proteins (sumoylation). The activated Smt3 is then transferred to the E2-like SUMO conjugating enzyme Ubc9. In subsequent steps, Smt3 is covalently attached to lysine residues on target proteins by one of the E3-like SUMO ligases that include Siz1, Mms21, Cst9, and Nfi1. Attachment of Smt3 alters protein-protein and protein-DNA interactions, as well as subcellular localization of the target proteins, among which are septins, several DNA repair proteins, and cell division regulators, therefore affecting chromosome segregation, cell cycle control, and likely many other regulatory pathways.

Properties: The native complex isolated from yeast cells elutes at about 128 kDa In the presence of ATP in vitro, the complex forms a covalent adduct between Smt3 and Uba2, likely via a thioester bond between the C‐terminal carboxyl group of Smt3 and the active site Cys177 of Uba2.

Gene Ontology: SUMO activating enzyme complex (GO:0031510); SUMO activating enzyme activity (GO:0019948); protein sumoylation (GO:0016925)

Components:
1. UBA2 (Ubiquitin-activating enzyme E1-like, UniProt P52488), 1 copy
2. AOS1 (DNA damage tolerance protein RHC31, UniProt Q06624), 1 copy

Evidence: physical interaction evidence used in manual assertion (ECO:0000353); intact:EBI-15837122
References: PMID 9312010, PMID 21209884